Ligand: galanin(7-29) (pig)
Type: peptide

Targets:
- GAL1 receptor [Galr1] (agonist; pKi 7.6; rat; PMID 9722565)
- GAL1 receptor [GALR1] (agonist; pKi 8.2; human; PMID 9880084)
- GAL2 receptor [GALR2] (agonist; pEC50 7.5; human; PMID 9880084)
- GAL2 receptor [Galr2] (agonist; pKi 8.6; rat; PMID 9480833)
- GAL2 receptor [GALR2] (agonist, full agonist; pKi 8.3; human; PMID 9880084)
- GAL3 receptor [GALR3] (agonist; pKi 7.5; human; PMID 9722565, 9880084)
- GAL3 receptor [Galr3] (agonist; pKi 7.5; rat; PMID 9722565)